Regulon: KdgR regulon
Organism: Thermotoga sp. RQ2
Source: RegPrecise 3
Regulator type: Transcription factor
Regulation mode: repressor
Size: 10 genes in 4 operons
Method: comparative genomics reconstruction; positions are relative to the first gene's start codon
Biological process: Glucuronate utilization
Effector: 2-keto-3-deoxygluconate
Regulator family: IclR
Regulator locus tag: TRQ2_0882
Regulog: KdgR - Thermotogales

Regulated operons:
- xtpF-xtpG-xtpK-xtpL-xtpE-aguA. Site: TGTGAAAGGAACTTTCAAA at -199 (score 6). Genes: xtpF (TRQ2_0886): Xylan oligosaccharide ABC transporter, permease component 1; xtpG (TRQ2_0887): Xylan oligosaccharide ABC transporter, permease component 2; xtpK (TRQ2_0888): Xylan oligosaccharide ABC transporter, ATP-binding protein 1; xtpL (TRQ2_0889): Xylan oligosaccharide ABC transporter, ATP-binding protein 2; xtpE (TRQ2_0890): Xylan oligosaccharide ABC transporter, substrate-binding component; aguA (TRQ2_0891): Alpha-glucuronidase (EC 3.2.1.139).
- uxaC-TRQ2_0884. Site: TGAGAAAACCATTTTCAAA at -32 (score 5.9). Genes: uxaC (TRQ2_0883): Uronate isomerase (EC 5.3.1.12); TRQ2_0884: hypothetical protein.
- kdgR. Site: TTTGAAAATGGTTTTCTCA at -88 (score 5.9). Genes: kdgR (TRQ2_0882): Predicted 2-keto-3-deoxygluconate-responsive regulator of glucuronate utilization, IclR family.
- xynA1. Site: TTTGAAAGTTCCTTTCACA at -138 (score 6). Genes: xynA1 (TRQ2_0885): Endo-1,4-beta-xylanase A precursor (EC 3.2.1.8).
